# Traf2
Organism: Mus musculus
Protein name: TNF receptor-associated factor 2

Receptors in cell-cell communication lists:
1. Tnfsf4 (Tumor necrosis factor ligand superfamily member 4): listed by Baccin 2020, OmniPath ligrecextra; most lists have ligand and receptor the other way round; membrane ligand; curators' verdict: not expressed; PMID 16713569, 9418902
2. Tnfsf9 (Tumor necrosis factor ligand superfamily member 9): listed by Baccin 2020, OmniPath ligrecextra; most lists have ligand and receptor the other way round; membrane ligand; curators' verdict: irrelevant; PMID 16713569, 9607925